A KEGG ortholog group

Pathways
  Longevity regulating pathway - worm (map04212)

The ortholog described above: triacylglycerol lipase
KEGG ortholog K19772
Symbol: LIPS17

Genes in model organisms
  Caenorhabditis elegans (nematode): lips-17
